# T-box(Thr) regulon

Organism: Streptococcus mitis B6
Source: RegPrecise 3
Regulator type: RNA regulatory element
Size: 1 genes in 1 operons
Method: comparative genomics reconstruction; positions are relative to the first gene's start codon

Regulated operons:
- thrS. Element: TATAATAATCCATAG... at -304 (score 86.6). Genes: thrS (smi_0653): Threonyl-tRNA synthetase (EC 6.1.1.3).

Biological process: Amino acid metabolism
Effector: Thr-tRNA
Regulator family: RF00230
Regulog: T-box(Thr) - Streptococcaceae
